Relations of Homo sapiens SMYD5 in Comparative Toxicogenomics Database, through Pathway Commons
Pathway Commons computed the links between genes from records about chemicals. Many just mean that two genes share a chemical or a treatment in the cited papers.

SMYD5 has its state changed by OGA.
SMYD5 is affected by 17beta-estradiol [PMID 31614463]; Arsenic [PMID 25304211]; CGP 52608 [PMID 28238834]; Resveratrol [PMID 23557933]; acrylamide [PMID 32763439]; atrazine [PMID 22378314, 22982499]; cadmium atom [PMID 35301059]; copper(II) sulfate [PMID 19549813]; cyclosporin A [PMID 19770486, 20106945]; enzyme inhibitor [PMID 23301498]; trichostatin A [PMID 28542535]; urethane [PMID 28818685]; valproic acid [PMID 29154799].
SMYD5 is in a complex with RORA.